One subsystem of iAF1260b, a genome-scale metabolic model of Escherichia coli str. K-12 substr. MG1655: 6 reactions and 11 genes.
The model file names no subsystems; reactions are grouped by the subsystem or pathway that their identifiers have in BiGG, VMH, KEGG or MetaCyc, so a group may be only a fragment of its pathway.

- L-Glutamine + H2O => L-Glutamate + Ammonium in the periplasm. Glutaminase (EC 6.3.5.2, 4.3.3.6, 6.3.5.5, 1.4.7.1, 6.3.5.4, 3.5.1.2, 6.3.4.2, 1.4.1.13, 3.5.1.38), encoded by ansB. Rhea 15892, 15889; KEGG R00256; MetaNetX MNXR100030.
- ATP + L-Glutamate + Ammonium => ADP + L-Glutamine + H+ + Phosphate in the cytosol. Glutamine synthetase (EC 6.3.1.2), encoded by glnA or puuA. Rhea 16172, 16171; KEGG R00253; MetaNetX MNXR100024.
- L-Glutamine + H2O => L-Glutamate + Ammonium in the cytosol. Glutaminase (EC 6.3.5.2, 4.3.3.6, 6.3.5.5, 1.4.7.1, 6.3.5.4, 3.5.1.2, 6.3.4.2, 1.4.1.13, 3.5.1.38), encoded by pabB or glsB or glsA. Rhea 15892, 15889; KEGG R00256; MetaNetX MNXR100030.
- L-Glutamate + H+ => 4-Aminobutanoate + CO2 in the cytosol. Glutamate Decarboxylase (EC 4.1.1.15), encoded by gadB or gadA. Rhea 17787, 17785; KEGG R00261; MetaNetX MNXR95942.
- L-Glutamate + H2O + NADP+ <=> 2-Oxoglutarate + H+ + NADPH + Ammonium in the cytosol. Glutamate dehydrogenase (NADP) (EC 1.4.1.13, 1.4.1.3, 1.4.1.4), encoded by gdhA. Rhea 11613, 11614; KEGG R00248; MetaNetX MNXR100086.
- 2-Oxoglutarate + L-Glutamine + H+ + NADPH => 2 L-Glutamate + NADP+ in the cytosol. Glutamate synthase (NADPH) (EC 1.4.1.13), encoded by gltB and gltD. Rhea 15503, 15501; KEGG R00114; MetaNetX MNXR100291.

Subsystem: Glutamate metabolism